Candidate Homo sapiens genes, from OCR of the figure and alias matching: PIK3CA, PIK3CB, PIK3CD, PIK3CG, PIK3R3, PIK3R4, PIK3R5, PIK3R6, PIK3R1, PIK3R2, RPE, AKT1, AKT2, AKT3, MAPKAP1, MTOR, RICTOR, MLST8, RPTOR

Caption: Schematic illustration of the assembly and therapeutic application of tetrahedral framework nucleic acids loaded with miR-22–3p (tFNAs-miR22). Proposed mechanism of action: following cellular uptake, tFNAs-miR22 downregulates the PI3K/AKT/mTORC signaling pathway by inhibiting phosphorylated PI3K, AKT, and mTORC components
Paper: Sustained suppression of choroidal neovascularization by intraocularly stable tetrahedral network encapsulated miR-22–3p. Xinyu Liu, et al. Mater Today Bio. 2025 Dec;35(NA). PMC12719782, F1
Pathway figure: The assembly and therapeutic application of tetrahedral framework nucleic acids loaded with miR-22–3p (tFNAs-miR22)
